3-(3-(quinolin-2-ylamino)phenyl)acrylic Acid
Rattus norvegicus, Comparative Toxicogenomics Database, MeSH C561231

Effects on cell and tissue processes:
- 3-(3-(quinolin-2-ylamino)phenyl)acrylic Acid inhibits the reaction [Phenylephrine results in increased artery smooth muscle contraction], in Thoracic Arteries (PMID 21615130)
